iditol
Homo sapiens, Comparative Toxicogenomics Database, MeSH C082913

Effects on cell and tissue processes:
- [shuanghuang shengbai affects carbohydrate metabolic process] which affects the abundance of iditol, in Lung, Cell Line, Tumor, Serum (PMID 36933457)
